Pathway figure: Sorafenib activates autophagy through different signaling pathways
Paper: Autophagy: A novel therapeutic target for hepatocarcinoma (Review). ZHANGGUI WANG, et al. Oncol Lett. 2014 May;7(5):1345-1351. PMC3997714, F3
Automatic matches of the figure's words to Homo sapiens gene names (unchecked): AKT1, AKT2, AKT3, MCL1, ERN1, MTOR, BECN1, PIK3C3

Caption: Sorafenib activates autophagy through different signaling pathways. Autophagic cell death is triggered by sorafenib by suppressing myeloid cell leukemia-1 (Mcl-1)-related signaling pathway in hepatocarcinoma (HCC) PLC5, SK-Hep1, HepG2 and Hep3B cells (). Thus, inducers of autophagy may be used in combination with sorafenib to promote anti-cancer efficacy. Cytoprotective autophagy is triggered by sorafenib through endoplasmic reticulum (ER) or the Akt/mTOR signaling pathway in MHCC97-L and PLC/PRF/5 cells (,). Inhibitors of autophagy may therefore be used in combination with sorafenib to promote anti-cancer efficacy.
